# Miproxifene phosphate (JAN)
KEGG drug D01853
Also called: Tat 59

## Properties
* Formula: C29H36NO5P
* Exact mass: 509.2331
* Mol weight: 509.57

## Efficacy
* Antineoplastic

## Targets
* NR3A (ESR)

## Pathways of the targets
* Estrogen signaling pathway (hsa04915)

## Class
* Antineoplastic
* DG01585  Estrogen receptor antagonist
* DG01620  Tamoxifene-type antineoplastic
* Hormonal agent
* DG01619  Estrogen receptor antagonist/modulator

## Classification
* Drug groups > Antineoplastic > DG01585  Estrogen receptor antagonist > DG01620  Tamoxifene-type antineoplastic
* Drug groups > Hormonal agent > DG01619  Estrogen receptor antagonist/modulator
* Target-based classification of drugs > Nuclear receptors > Estrogen like receptors > Estrogen receptor > NR3A (ESR)
* Prodrugs [br08324.html]

## Comment
* prodrug

## Cross-references
* CAS: 115767-74-3
* PubChem: 7848915
* ChEBI: 31855
* LigandBox: D01853
* NIKKAJI: J410.162F
